A KEGG ortholog group

[Functional classification]
- KEGG Orthology (KO) > Brite Hierarchies > Protein families: signaling and cellular processes > Secretion system
- Secretion system > Type IV secretion system > Conjugal transfer pilus assembly protein

The ortholog described above: conjugal transfer pilus assembly protein TraD
KEGG ortholog K12071
Symbol: traD

[Cross-references]
- TC: 3.A.7.11.1

[References]
- Hamilton HL et al. Neisseria gonorrhoeae secretes chromosomal DNA via a novel type IV secretion system. Mol Microbiol 55:1704-21 (2005) doi:10.1111/j.1365-2958.2005.04521.x
